2-Hydroxymelatonin, Rather Than Melatonin, Is Responsible for RBOH-Dependent Reactive Oxygen Species Production Leading to Premature Senescence in Plants
2-Hydroxymelatonin, Rather Than Melatonin, Is Responsible for RBOH-Dependent Reactive Oxygen Species Production Leading to Premature Senescence in Plants. Hyoung Yool Lee, et al. Antioxidants (Basel). 2021 Nov;10(11):1728. PMC8614918, F8

Proposed model of 2-OHM-mediated reactive oxygen species (ROS production and signaling pathway for senescence induction in arabidopsis. Melatonin is involved in defense responses against many biotic and abiotic stresses as well as in protein quality control, mediated by the MPK3/6 signaling pathway. Melatonin-induced genes included CpHSP70, GST1, PR1, BIP2, and ClpR1. Conversely, 2-OHM converted from melatonin by M2H induced ROS in an RBOHD/F-dependent manner, followed by the MPK3/6 signaling pathway, leading to the induction of many genes related to senescence signaling including ABI3, ABI4, ABI5, ERF1, and ERF4.

Text mining of the figure suggests these Homo sapiens genes: ABI3
